BH3-Dependent and Independent Activation of BAX and BAK in Mitochondrial Apoptosis
BH3-Dependent and Independent Activation of BAX and BAK in Mitochondrial Apoptosis. Paul S. Jeng, et al. Curr Opin Physiol. 2018 Jun;3:71-81. PMC6186458, Figure 1

The intrinsic pathway is initiated by death stimuli including DNA damage, ER stress, anoikis, and deprivation of cytokines, growth factors or nutrients, resulting in transcriptional or post-translational activation of BH3-only molecules (BH3s). Activator BH3s, including BID, BIM, PUMA, and NOXA, directly activate BAX and BAK to induce the homo-oligomerization of BAX and BAK, leading to mitochondrial outer member premeabilization (MOMP) and release of cytochrome c and SMAC from the mitochondrial intermembrane space to the cytosol. Upon binding to cytochrome c and dATP, APAF-1 oligomerizes into a heptameric complex known as the apoptosome, resulting in the recruitment and activation of caspase-9 and subsequent activation of effector caspase-3/7. The extrinsic pathway of apoptosis is initiated by engagement of cell surface death receptors, such as FAS or TRAIL receptors, resulting in the recruitment of adaptor proteins such as FAS-associated death domain (FADD). FADD then dimerizes with procaspase-8 to form the death-inducing signaling complex (DISC) and promote the auto-activation of procaspase-8. In ‘type I’ cells with low expression of the caspase inhibitor XIAP, such as T-lymphocytes, death receptor mediated caspase-8 activation is sufficient to activate effector caspase-3/-7. In ‘type II’ cells with high expression of XIAP, such as hepatocytes, effector caspase activation requires a mitochondrial amplification loop to alleviate XIAP-mediated caspase inhibition through mitochondrial release of SMAC. Caspase-8 mediated proteolytic cleavage of cytosolic BID into truncated BID (tBID) activates BAX and BAK-dependent MOMP, connecting the extrinsic pathway to the intrinsic mitochondrial apoptosis pathway.

Possible Homo sapiens genes, matched automatically to the figure's text: FADD, BID, BAX, XIAP
